dTDP-4-amino-4,6-dideoxyglucose formyltransferase
KEGG ortholog K22885
EC: 2.3.1.-

Genes in model organisms:
* Mycobacterium tuberculosis H37Rv: Rv3404c
